Organism: Bacillus subtilis subsp. subtilis str. 168
Source: Abasy Atlas

Activated targets (4):
- licH (BSU38560), 6-phospho-beta-glucosidase: weak evidence
- licA (BSU38570), PTS system lichenan transporter subunit IIA: weak evidence
- licB (BSU38590), PTS system lichenan transporter subunit IIB: weak evidence
- licC (BSU38580), PTS system lichenan transporter subunit IIC: weak evidence

Regulon: licR regulon
Regulator gene: BSU38600, transcriptional activator of the lichenan operon
